Chemokine signalling pathway (source-http://www.kegg.jp/kegg/kegg1.html)
Disease biomarker identification from gene network modules for metastasized breast cancer. Pooja Sharma, et al. Sci Rep. 2017;7:1072. PMC5430701, F1

Possible Homo sapiens genes, matched automatically to the figure's text: GRB2, SHE, DOCK2, ITK, RHOA, DAO
